T-SNARE affecting a late Golgi compartment protein 1 (TLG1, YDR468C, UniProt Q03322); also called Syntaxin TLG1

Organism: Saccharomyces cerevisiae S288C
Location: Golgi apparatus, trans-Golgi network membrane; Single-pass type IV membrane protein (Probable). Early endosome membrane; Single-pass type IV membrane protein (Probable). Late endosome membrane; Single-pass type IV membrane protein (Probable).
General function: Involved in SNAP receptor activity
Specific function: SNARE protein (of Qc type) involved in membrane fusion probably in retrograde traffic of cytosolic double-membrane vesicles derived from both, early and possibly late endosomes/PVC (prevacuolar compartment) back to the trans-Golgi network (TGN or late Golgi). It has been reported to function both as a (target membrane) t-SNARE and as a (vesicle) v-SNARE. Upon vesicle tethering to the target membrane, which requires additional proteins, a SNARE-pin is formed. This is a very stable 4 parallel alpha-helical coil bundle consisting of 4 SNARE domains (usually one of each type:Qa, Qb, Qc, and R), of which at least one is anchored in the opposite membrane. The formation of the SNARE-pin is believed to bring the two membranes in close proximity and to provide the energy to drive membrane fusion. Through its interaction with the VFT (or GARP) complex, it may also contribute to vesicle recognition specificity and tethering. Regulation of SNARE-pin formation also seems to depend on the phosphorylation state of the protein, phosphorylation by TPK1 causing inhibition and dephosphorylation by SIT4 activation

Gene Ontology:
Component: cell part; membrane
Function: protein binding; binding; SNAP receptor activity
Process: Golgi vesicle transport; protein transport; intracellular protein transport; establishment of localization; transport; vesicle-mediated transport

References:
PMID 9169867, PMID 17322287, PMID 9427746, PMID 10397773, PMID 11237004, PMID 11689439, PMID 11739407, PMID 12006655, PMID 12377769, PMID 12686613, PMID 14675424, PMID 15973437